# peripheral myelin protein 22
KEGG ortholog K19289
Symbol: PMP22

## Pathways
IgSF CAM signaling (map04517)

## Diseases
Charcot-Marie-Tooth disease (H00264)
Roussy-Levy syndrome (H01155)
Hereditary neuropathy with liability to pressure palsies (H01296)
Guillain-Barre syndrome (H01436)
Dejerine-Sottas disease (H02359)

## Genes in model organisms
Homo sapiens (human): PMP22
Mus musculus (house mouse): Pmp22
Rattus norvegicus (rat): Pmp22
Danio rerio (zebrafish): pmp22a, pmp22b

## Cross-references
TC: 1.H.1.2.2

## References
Schlebach JP et al. Reversible folding of human peripheral myelin protein 22, a tetraspan membrane protein. Biochemistry 52:3229-41 (2013) PMID:23639031
